galactan degradation locus of Bifidobacterium longum (PUL0298)

Experimentally studied polysaccharide utilization locus (dbCAN-PUL).
Substrate: galactan
Direction: degradation
Organism: Bifidobacterium longum
Genome: NZ_PJEE01000001.1, 419370-431274
Loci: APC1464_RS01880-APC1464_RS01930 (APC1464_0329-APC1464_0337)
Evidence: gene trait matching exercise
PMID: 29310579
CAZyme families: GH42
Paper: Gene-trait matching across the Bifidobacterium longum pan-genome reveals considerable diversity in carbohydrate catabolism among human infant strains. 29310579, BMC Genomics. 2018 Jan 8;19(1):33. doi: 10.1186/s12864-017-4388-9.

BACKGROUND: Bifidobacterium longum is a common member of the human gut microbiota and is frequently present at high numbers in the gut microbiota of humans throughout life, thus indicative of a close symbiotic host-microbe relationship. Different mechanisms may be responsible for the high competitiveness of this taxon in its human host to allow stable establishment in the complex and dynamic intestinal microbiota environment. The objective of this study was to assess the genetic and metabolic diversity in a set of 20 B. longum strains, most of which had previously been isolated from infants, by performing whole genome sequencing and comparative analysis, and to analyse their carbohydrate utilization abilities using a gene-trait matching approach. RESULTS: We analysed their pan-genome and their phylogenetic relatedness. All strains clustered in the B. longum ssp. longum phylogenetic subgroup, except for one individual strain which was found to cluster in the B. longum ssp. suis phylogenetic group. The examined strains exhibit genomic diversity, while they also varied in their sugar utilization profiles. This allowed us to perform a gene-trait matching exercise enabling the identification of five gene clusters involved in the utilization of xylo-oligosaccharides, arabinan, arabinoxylan, galactan and fucosyllactose, the latter of which is an abundant human milk oligosaccharide (HMO). CONCLUSIONS: The results showed high diversity in terms of genes and predicted glycosyl-hydrolases, as well as the ability to metabolize a large range of sugars. Moreover, we corroborate the capability of B. longum ssp. longum to metabolise HMOs. Ultimately, their intraspecific genomic diversity and the ability to consume a wide assortment of carbohydrates, ranging from plant-derived carbohydrates to HMOs, may provide an explanation for the competitive advantage and persistence of B. longum in the human gut microbiome.

Genes in order:

APC1464_RS01880, 1-1350 (+): signal transduction protein, SBP_bac_1
APC1464_RS01885, 1571-2533 (+): transporter, TC 3.A.1.1.48
APC1464_RS01890, 2536-3543 (+): transporter, TC 3.A.1.1.48
APC1464_RS01895, 3735-5867 (+): CAZyme, GH42
APC1464_RS01900, 5911-6966 (+): transcription factor, LacI,DBD-SUPERFAMILY + 0036955
APC1464_RS01905, 7327-8928 (+): transporter, TC 2.A.2.2.3
APC1464_RS01910, 9285-9608 (+): hypothetical protein
APC1464_RS01920, 9990-10280 (-): hypothetical protein
APC1464_RS01925, 10289-11158 (+): aldo/keto reductase
APC1464_RS01930, 11222-11905 (+): HNH endonuclease